Reaction: Glucose 6-phosphate <-> D-Fructose 6-phosphate (SABIO-RK)
Pathways: Biosynthesis of secondary metabolites; Metabolic pathways; Starch and sucrose metabolism
KEGG Reaction: R00771
MetaNetX Reaction: MNXR130328

Mus musculus: glucose-6-phosphate isomerase (EC 5.3.1.9), Gpi (P06745). Source: Glucose-6-phosphate isomerase from Ehrlich ascites tumor cells: purification and some properties (PMID 4722497).
  Glucose 6-phosphate => D-Fructose 6-phosphate; tissue Ehrlich ascites tumor cell; pH 8.5, 30 °C; Keq 0.3, Vmax 0.001533 ± 6.667e-05 katal g^-1, Km(Glucose 6-phosphate) 0.00025 ± 5e-05 M
  D-Fructose 6-phosphate => Glucose 6-phosphate; tissue Ehrlich ascites tumor cell; pH 8.5, 30 °C; Km(D-Fructose 6-phosphate) 0.000116 ± 1e-05 M, Vmax 0.002183 ± 5e-05 katal g^-1, Keq 3.33
Ustilago maydis: glucose-6-phosphate isomerase (EC 5.3.1.9). Source: Glycolysis in Ustilago maydis (PMID 18803552).
  Glucose 6-phosphate => D-Fructose 6-phosphate; Vmax 6.5e-05 ± 5e-06 mol s^-1 g^-1, concentration(Glucose 6-phosphate) 0.01 M
  Glucose 6-phosphate => D-Fructose 6-phosphate; Vmax 3.667e-05 ± 2e-05 mol s^-1 g^-1, concentration(Glucose 6-phosphate) 0.01 M, Vmax 1.167e-05 ± 1.667e-06 mol s^-1 g^-1